XMP biosynthesis via de novo pathway in Streptococcus pyogenes serotype M3 (strain SSI-1)

Class: Purine metabolism

Sub-pathway: XMP from IMP
Step 1 of 1: Inosine-5'-monophosphate dehydrogenase, gene guaB (SPs1853), UniProt P0DB89, EC 1.1.1.205
  IMP + NAD(+) + H2O = XMP + NADH + H(+) [RHEA:11708]
  Cofactors: K(+)
  Regulation: Mycophenolic acid (MPA) is a non-competitive inhibitor that prevents formation of the closed enzyme conformation by binding to the same site as the amobile flap. In contrast, mizoribine monophosphate (MZP) is a competitive inhibitor that induces the closed conformation. MPA is a potent inhibitor of mammalian IMPDHs but a poor inhibitor of the bacterial enzymes. MZP is a more potent inhibitor of bacterial IMPDH.
  Evidence for the pathway: by sequence model
